Ortholog: alpha-1,6-mannosyltransferase
KEGG ortholog K14339
Symbol: mptB
EC: 2.4.1.-

Pathways:
  Lipoarabinomannan (LAM) biosynthesis (map00571)

Functional classification:
  KEGG Orthology (KO) > Brite Hierarchies > Protein families: metabolism > Glycosyltransferases
  Glycosyltransferases > Polysaccharide > Bacterial polysaccharide (excluding LPS)

Genes in model organisms:
  Mycobacterium tuberculosis H37Rv: Rv1459c

Cross-references:
  TC: 9.B.225.1

References:
  Mishra AK et al. Identification of a novel alpha(1-->6) mannopyranosyltransferase MptB from Corynebacterium glutamicum by deletion of a conserved gene, NCgl1505, affords a lipomannan- and lipoarabinomannan-deficient mutant. Mol Microbiol 68:1595-613 (2008) doi:10.1111/j.1365-2958.2008.06265.x
